Regulated entity: AP1G2
Type: protein
Organism: Homo sapiens
Identifier: O75843
Protein name: AP-1 complex subunit gamma-like 2

Curated causal relations that act on it:
1. NEDD4 (E3 ubiquitin-protein ligase NEDD4) up-regulates the activity of AP1G2 by monoubiquitination.
  Evidence (PMID 18772139; Homo sapiens, HuH-7 cell): Gamma2-Adaptin is a putative member of the clathrin adaptor protein family with unknown physiological function. We previously reported that gamma2-adaptin acts as a ubiquitin receptor by virtue of its ubiquitin-interacting motif. Here we demonstrate that this motif mediates a specific physical interaction with the ubiquitin ligase Nedd4 and promotes ubiquitination of gamma2-adaptin. These antibodies clearly recognized the 96 kDa form, thus demonstrating that a fraction of γ2-adaptin is modified by monoubiquitination (Fig. 1C). Thus, binding of γ2-adaptin to Nedd4 is not necessary for its membrane association.Accordingly, one possible function of γ2-adaptin may be to act as an adaptor for Nedd4, recruiting it to membrane compartments for subsequent ubiquitination.
2. NEDD4 (E3 ubiquitin-protein ligase NEDD4) up-regulates the activity of AP1G2 by polyubiquitination.
  Evidence (PMID 18772139; Homo sapiens, HuH-7 cell): Gamma2-Adaptin is a putative member of the clathrin adaptor protein family with unknown physiological function. We previously reported that gamma2-adaptin acts as a ubiquitin receptor by virtue of its ubiquitin-interacting motif. Here we demonstrate that this motif mediates a specific physical interaction with the ubiquitin ligase Nedd4 and promotes ubiquitination of gamma2-adaptin. These antibodies clearly recognized the 96 kDa form, thus demonstrating that a fraction of γ2-adaptin is modified by monoubiquitination (Fig. 1C). Thus, binding of γ2-adaptin to Nedd4 is not necessary for its membrane association.Accordingly, one possible function of γ2-adaptin may be to act as an adaptor for Nedd4, recruiting it to membrane compartments for subsequent ubiquitination.